(3S)-3-hydroxy-3-methylglutaryl-CoA (Homo sapiens): relations recorded in Recon X
The pairs below are inferred automatically from reactions and complexes. Any citations are for those, not for the pair itself.

(3S)-3-hydroxy-3-methylglutaryl-CoA is produced from (R)-mevalonate [PMID 3745272, 3883347, 10698924, 11108725, 12454262]; acetoacetyl-CoA(4-) [PMID 1358203, 7893153, 11087424, 11108725, 11479731]; acetyl-CoA(4-) [PMID 1358203, 7893153, 11087424, 11108725, 11479731]; coenzyme A(4-) [PMID 3745272, 3883347, 10698924, 11108725, 12454262]; trans-3-methylglutaconyl-CoA(5-) [PMID 3082934, 12434311].
(3S)-3-hydroxy-3-methylglutaryl-CoA is used to produce (R)-mevalonate [PMID 2991281, 3745272, 3883347, 6833883, 10698924, 11108725 and 3 more]; acetoacetate [PMID 11111079, 11129331]; acetoacetyl-CoA(4-) [PMID 1358203, 7893153, 11087424, 11108725]; acetyl-CoA(4-) [PMID 1358203, 7893153, 8440722, 11087424, 11108725, 11111079 and 1 more]; coenzyme A(4-) [PMID 2991281, 3745272, 3883347, 6833883, 10698924, 11108725 and 3 more]; trans-3-methylglutaconyl-CoA(5-) [PMID 3082934, 12434311].
(3S)-3-hydroxy-3-methylglutaryl-CoA reacts with coenzyme A(4-) [PMID 1358203, 7893153, 11087424, 11108725].